Tobramycin
KEGG compound C00397
Also called: Nebramycin factor 6; 3'-Deoxykanamycin B

Properties:
Formula: C18H37N5O9
Exact mass: 467.2591
Mol weight: 467.51

Reactions:
O-Carbamoyladenylate + Tobramycin <=> AMP + Nebramycin 5' (R10543, EC 6.1.2.2)
Tobramycin + Carbamoyl phosphate + ATP + H2O <=> Nebramycin 5' + AMP + Diphosphate + Orthophosphate (R10767, EC 6.1.2.2)
UDP-kanosamine + Nebramine <=> UDP + Tobramycin (R11278, EC 2.4.1.-)

Pathways:
Neomycin, kanamycin and gentamicin biosynthesis (map00524)
Biosynthesis of secondary metabolites (map01110)

Comment:
Same as: D00063

Cross-references:
CAS: 32986-56-4
PubChem: 3687
PDB-CCD: TOY[PDBj]
NIKKAJI: J4.533K
